Organism: Homo sapiens
Category: Metabolite Pathway / Metabolic

## Compounds and other labels in the diagram
Amino acids; Protein

Pathway: Garetosmab Drug Metabolism (SMP0130187)